betadex
Oryctolagus cuniculus, Comparative Toxicogenomics Database, MeSH C031215

Effects on cell and tissue processes:
- betadex results in decreased cholesterol biosynthetic process, in Erythrocytes (PMID 16620793)
- betadex affects the reaction [Quercetin inhibits the reaction [tert-Butylhydroperoxide results in increased lipid catabolic process]], in Erythrocytes (PMID 16620793)
- betadex affects the reaction [Rutin inhibits the reaction [tert-Butylhydroperoxide results in increased lipid catabolic process]], in Erythrocytes (PMID 16620793)
- betadex affects the reaction [Quercetin inhibits the reaction [tert-Butylhydroperoxide results in increased reactive oxygen species biosynthetic process]], in Erythrocytes (PMID 16620793)
- betadex affects the reaction [Rutin inhibits the reaction [tert-Butylhydroperoxide results in increased reactive oxygen species biosynthetic process]], in Erythrocytes (PMID 16620793)
